Organism: Homo sapiens
Source: CollecTRI2
Regulator class: transcription cofactor
Content: signed links from curated resources and from text mining of abstracts (ExTRI2); counts in brackets are statements of an increase or a decrease

Activated targets (4):
- BAK1 (BCL2 antagonist/killer 1): ExTRI2; PMID 26462236
- TARDBP (TAR DNA binding protein): ExTRI2; PMID 30541625
- BCL2L1 (BCL2 like 1): ExTRI2 (2 up, 0 down); PMID 22158966, 26462236
- TAT (tyrosine aminotransferase): ExTRI2; PMID 9315662

Repressed targets (1):
- CEBPA (CCAAT enhancer binding protein alpha): ExTRI2 (0 up, 12 down); PMID 26264132, 16644732, 19911371, 21503969

Targets with no sign in the literature, given a positive sign by the database's default rules (3):
- HTATSF1 (HIV-1 Tat specific factor 1): ExTRI2; PMID 15485897
- FAS (Fas cell surface death receptor): ExTRI2; PMID 26462236
- DACH1 (dachshund family transcription factor 1): ExTRI2; PMID 20956529

Regulator: TCERG1 (transcription elongation regulator 1)
